Stmn2 (MGI:MGI:98241)
GO-CAM causal activity model. Organism: Mus musculus.

Annotated activities:
- Stmn2 has protein binding; input Pcdhgb1 [PMID 15581637]
Other statements:
- Stmn2 (located in growth cone (part of interneuron; part of spinal cord)) [PMID 15581637]